Rbm15 (MGI:MGI:2443205)
Organism: Mus musculus
Type: Gene Ontology causal activity model

Annotated activities:
- Rbm15 acts causally upstream of or within negative regulation of transcription by RNA polymerase II [direct assay: PMID 17283045]
- Rbm15 acts causally upstream of or within positive regulation of transcription of Notch receptor target [direct assay: PMID 17283045]
- Rbm15 acts causally upstream of or within negative regulation of myeloid cell differentiation [mutant phenotype: PMID 17283045]
- Rbm15 acts causally upstream of or within placenta blood vessel development (results in development of extraembryonic vascular system) [mutant phenotype: PMID 18981216]
- Rbm15 acts causally upstream of or within spleen development (results in development of spleen) [mutant phenotype: PMID 18981216]
- Rbm15 acts causally upstream of or within ventricular septum morphogenesis [mutant phenotype: PMID 18981216]
- Rbm15 acts causally upstream of or within branching involved in blood vessel morphogenesis (occurs in extraembryonic vascular system) [mutant phenotype: PMID 18981216]
- Rbm15 has protein binding; input Rbpj [physical interaction: PMID 17283045]
Other statements:
- Rbm15 (located in nucleus) [direct assay: PMID 17283045]